# DIP-epsilon
Organism: Drosophila melanogaster

Receptors in cell-cell communication lists:
dpr13: listed by FlyPhoneDB2; other; high rank; annotation
dpr14: listed by FlyPhoneDB2; other; high rank; annotation
dpr18: listed by FlyPhoneDB2; other; high rank; annotation
dpr19: listed by FlyPhoneDB2; other; high rank; annotation
dpr20: listed by FlyPhoneDB2; other; high rank; annotation
dpr9: listed by FlyPhoneDB2; other; high rank; annotation